RASSF7: innate immunity interactions
Curated in InnateDB. Organism: Homo sapiens.

RASSF7 physically interacts with TSC1 (physical interaction). two hybrid, PMID 17355907